11-Methyldodecanoyl-[acp]
KEGG compound C22992

Reactions:
  11-Methyldodecanoyl-[acp] + L-Phenylalanine <=> Acyl-carrier protein + N-(11-Methyldodecanoyl)-L-phenylalanine (R13432, EC 2.3.1.327)
